CDH5-CTNNB1-KDR complex
Organism: Bos taurus
Source: CORUM 5.0

Subunits:
1. CDH5
2. CTNNB1
3. KDR